A biosynthetic gene cluster
Organism: Streptomyces antibioticus (NCBI taxon 1890)
Biosynthetic class: PKS
Locus: AF322256.1
Annotation: completeness unknown, quality questionable.

Genes, in cluster order
- sim2 (AAL15580.1): Sim2. predicted role: biosynthetic; domains t2ks
- sim3 (AAL15581.1): Sim3. predicted role: biosynthetic; domain order PKS_KS(Iterative-KS)
- sim4 (AAL15582.1): Sim4. predicted role: biosynthetic, additional; domain order ACP
- sim5 (AAL15583.1): Sim5. predicted role: biosynthetic, additional; domain order PKS_KR
- sim6 (AAL15584.1): Sim6. predicted role: biosynthetic, additional; domain order Polyketide_cyc2 - Polyketide_cyc2
- sim7 (AAL15585.1): Sim7. predicted role: biosynthetic, additional
- sim8 (AAL15586.1): Sim8. predicted role: biosynthetic, additional; domain order PKS_KR
- sim9 (AAL15587.1): Sim9
- sim10 (AAL15588.1): Sim10. predicted role: biosynthetic, additional; domain order ACPS
- sim11 (AAL15589.1): Sim11. predicted role: biosynthetic, additional
- sim12 (AAL15590.1): Sim12
- sim13 (AAL15591.1): Sim13. predicted role: biosynthetic, additional; domain order Thioesterase
- sim14 (AAL15592.1): Sim14
- sim15 (AAL15593.1): Sim15. predicted role: biosynthetic, additional; domains Aldedh
- sim16 (AAL15594.1): Sim16. predicted role: regulatory
- sim17 (AAL15595.1): Sim17. predicted role: transport
- sim18 (AAL15596.1): Sim18
- sim19 (AAL15597.1): Sim19. predicted role: biosynthetic, additional; domain order ACPS
- simK (AAL15598.1): SimK. predicted role: biosynthetic; domains novK
- simL (AAL15599.1): SimL. predicted role: biosynthetic, additional; domain order AMP-binding
- simH (AAL15600.1): SimH. predicted role: biosynthetic; domain order Cglyc - AMP-binding - PCP
- simI (AAL15601.1): SimI. predicted role: biosynthetic; domains novI, p450
- simY (AAL15602.1): Sim-cB. predicted role: biosynthetic, additional
- simJ1 (AAL15603.1): SimJ1. predicted role: biosynthetic; domain order PKS_KR
- sim1 (AAL15604.1): Sim1. predicted role: regulatory
- simJ2 (AAL15605.1): SimJ2. predicted role: biosynthetic, additional; domain order PKS_KR
- sim20 (AAL15606.1): Sim20
- sim21 (AAL15607.1): Sim21. predicted role: biosynthetic, additional; domains Transferase
- sim22 (AAL15608.1): Sim22
- sim23 (AAL15609.1): Sim23. predicted role: biosynthetic, additional; domains NTP_transf_3
- sim24 (AAL15610.1): Sim24. predicted role: biosynthetic, additional; domain order NAD_binding_4
- AAL15611.1: endonuclease/N-glycosylase
- AAL15612.1: hypothetical protein
- AAL15613.1: serine proteinase
- AAL15614.1: hydrolase. predicted role: biosynthetic, additional; domains PF00561, Abhydrolase_6
- AAL15615.1: probable integral membrane protein
- AAL15616.1: sodium/proton antiporter
- AAL15617.1: acetyl-coenzyme A synthetase. predicted role: biosynthetic, additional; domain order AMP-binding

References: PMID 12115055

This cluster makes simocyclinone D8 (MIBiG BGC0000270).

Compounds
- simocyclinone D8: C46H42ClNO18, 931.2090 Da; SMILES C[C@H]1O[C@H](C[C@@H](OC(=O)\C=C\C=C\C=C\C=C\C(=O)NC2=C(O)C3=C(OC2=O)C(Cl)=C(O)C=C3)[C@@H]1OC(C)=O)C1=CC=C2C(=O)C34OC3(C(O)CC3(O)CC(C)=CC(=O)C43O)C(O)C2=C1O; bioactivity: antibacterial, cytotoxic; database ids npatlas:NPA08898